YWHAG (tyrosine 3-monooxygenase/tryptophan 5-monooxygenase activation protein, gamma polypeptide)
Signalling relations curated in SPIKE. Organism: Homo sapiens.

Member of: 14-3-3 (family)
Upstream: TP53 regulates (effect not stated) YWHAG by transcription regulation. Extracted automatically from Kegg XML filespath:hsa04110
Interacts with: NEDD4L (Y2H) [PMID 20936779]; WEE1 (Y2H) [PMID 17145710]; KRT31 (Y2H) [PMID 17145710, 17353931]; SH3BP4 (Y2H) [PMID 15324660, 17145710]; SIMC1 (Y2H) [PMID 20936779]; RAI14 (Y2H) [PMID 15324660, 17145710, 17353931]; CDKN1B (Y2H) [PMID 17145710]; TRA2A [PMID 15324660]; CHAF1A (Y2H) [PMID 20936779]; PPFIBP1 (Y2H) [PMID 15324660, 17145710, 17353931]; VIM [PMID 15324660]; TSC1 (Y2H) [PMID 15324660, 17145710]; DFFA (Y2H) [PMID 15324660, 17145710]; KLC3 (IP) [PMID 17353931]; FOXO1 [PMID 11237865, 11864996]; CTPS1 (Y2H) [PMID 17145710]; LUC7L2 (Y2H) [PMID 15324660, 17145710, 17353931]; DYRK1A (Y2H) [PMID 15324660, 17145710]; EML3 (Y2H) [PMID 15324660, 17145710]; RALGPS2 (Y2H) [PMID 15324660, 17145710]; CGN (Y2H) [PMID 15324660, 17145710, 17353931]; TIAM1 (Y2H) [PMID 15324660, 17145710]; SAMD4B (Y2H) [PMID 15324660, 17145710, 17353931]; ARAF (Y2H) [PMID 15324660, 17145710, 17353931]; RAB11FIP2 (Y2H) [PMID 15324660, 17145710]
Interacts with: MIEF1 [PMID 15324660]; KLC4 (Y2H) [PMID 17145710, 17353931]; NEFL [PMID 15324660]; KIF5C (Y2H) [PMID 17145710, 17353931]; MAPKAP1 (Y2H) [PMID 17145710]; DCAF7 [PMID 15324660]; SHCBP1 (Y2H) [PMID 15324660, 17145710, 17353931]; TRA2B (Y2H) [PMID 15324660, 17145710]; SRSF6 (Y2H) [PMID 17145710]; CLASP2 (Y2H) [PMID 17145710]; LRFN1 (Y2H) [PMID 17145710]; PRPF19 (Y2H) [PMID 15324660, 17145710]; MARK2 (IP) [PMID 17353931]; NDRG1 (Y2H) [PMID 17145710]; SRSF11 (Y2H) [PMID 17145710]; ANKHD1-EIF4EBP3 (Y2H) [PMID 20936779]; TUBB [PMID 15324660]; CRTC3 (Y2H) [PMID 20936779]; MARK3 (Y2H) [PMID 15324660, 17145710, 17353931]; CDC5L (Y2H) [PMID 15324660, 17145710]; KRT33B (Y2H) [PMID 17145710, 17353931]; SRRM1 (Y2H) [PMID 15324660, 17145710]; PIK3R4 (Y2H) [PMID 17145710]; BAD (Y2H) [PMID 20936779]; SF3B3 (Y2H) [PMID 15324660, 17145710]
Interacts with: TJP2 (IP) [PMID 15324660, 17353931]; CLK3 (Y2H) [PMID 15324660, 17145710]; ITPRID2 (Y2H) [PMID 20936779]; DHX15 [PMID 15324660]; NADK (Y2H) [PMID 17145710]; CSNK1A1 [PMID 19860830]; ANKS1A (Y2H) [PMID 15324660, 17145710, 17353931]; UBC [PMID 15324660]; RACGAP1 (Y2H) [PMID 15324660, 17145710, 17353931]; PRP4K (IP) [PMID 15324660, 17353931]; FRYL (IP) [PMID 17353931]; FAM53C (Y2H) [PMID 20936779]; HNRNPH1 [PMID 15324660]; ATP5F1A [PMID 15324660]; KRT34 (Y2H) [PMID 17145710]; SAMD4A (Y2H) [PMID 15324660, 17145710]; AFDN (Y2H) [PMID 15324660, 17145710, 17353931]; RAF1 (IP) [PMID 16189514, 17353931]; TRIM21 [PMID 15324660]; PAK4 (Y2H) [PMID 15324660, 17145710, 17353931]; NDEL1 (Y2H) [PMID 20936779]; ZC3HC1 (Y2H) [PMID 17145710]; HDAC4 (Y2H) [PMID 15324660, 17145710]; HIVEP2 (Y2H) [PMID 20936779]; CFAP20 [PMID 15324660]
Interacts with: YAP1 (Y2H) [PMID 15324660, 17145710]; EFTUD2 (Y2H) [PMID 17145710]; TBC1D1 (Y2H) [PMID 15324660, 17145710]; HDAC7 (Y2H) [PMID 15324660, 17145710]; LARP1 (Y2H) [PMID 15324660, 17145710]; BAIAP2 (Y2H) [PMID 15324660, 17145710, 17353931]; SRSF3 (Y2H) [PMID 17145710]; PABPC1 (Y2H) [PMID 15324660, 17145710]; SRPK1 (Y2H) [PMID 15324660, 17145710]; MTREX (Y2H) [PMID 17145710]; PFKFB2 (Y2H) [PMID 17145710]; KIAA0930 (Y2H) [PMID 15324660, 17145710, 17353931]; SYNPO2 (Y2H) [PMID 20936779]; MFAP1 (Y2H) [PMID 15324660, 17145710]; ZBTB21 (Y2H) [PMID 15324660, 17145710]; EPB41 (Y2H) [PMID 17145710]; PRKDC [PMID 15324660]; CDK16 (IP) [PMID 16189514]; PRLR [PMID 12819209]; BCLAF1 (Y2H) [PMID 15324660, 17145710]; KRT82 (Y2H) [PMID 17145710]; DOCK7 [PMID 15324660]; IGF1R (Y2H) [PMID 15324660, 17145710, 17353931]; HSPA9 [PMID 15324660]; SFN [PMID 15778465]
Interacts with: LRP1 (Y2H) [PMID 17145710]; TERF1 (Y2H) [PMID 20936779]; PIK3R1 [PMID 15324660]; SRRM2 (Y2H) [PMID 15324660, 17145710, 17353931]; FAM13B (Y2H) [PMID 20936779]; DENND4A (Y2H) [PMID 15324660, 17145710, 17353931]; KLC1 (Y2H) [PMID 17145710, 17353931]; RSRC1 (Y2H) [PMID 17145710]; MAP3K2 [PMID 15324660]; SRC (IP) [PMID 16189514]; WNK1 (Y2H) [PMID 20936779]; PIK3C3 (Y2H) [PMID 15324660, 17145710]; CLK2 (Y2H) [PMID 15324660, 17145710]; PRKCG (IP) [PMID 16713569]; KIAA0408 (IP) [PMID 16189514]; TSC2 [PMID 12438239]; FRY [PMID 15324660]; DDX5 (Y2H) [PMID 17145710]; RMDN3 (Y2H) [PMID 15324660, 17145710, 17353931]; EPB41L3 (IP) [PMID 15324660, 16713569, 17353931]; MSL2 (Y2H) [PMID 20936779]; MPHOSPH9 (Y2H) [PMID 20936779]; CDK17 (Y2H) [PMID 15324660, 17145710]; PNN (Y2H) [PMID 15324660, 17145710]; PARD3B [PMID 15324660]
Interacts with: BRAF (Y2H) [PMID 15324660, 17145710, 17353931]; C1QBP [PMID 15324660]; ACIN1 (Y2H) [PMID 15324660, 17145710]; PI4KB (Y2H) [PMID 15324660, 17145710, 17353931]; ATP5F1B [PMID 15324660]; KRTAP19-5 (Y2H) [PMID 17145710]; PARD3 (Y2H) [PMID 17145710, 17353931]; PPIG (Y2H) [PMID 15324660, 17145710]; CGNL1 (Y2H) [PMID 20936779]; PRKCB (IP) [PMID 16189514]; ARHGEF2 (Y2H) [PMID 15324660, 17145710]; CCNY (Y2H) [PMID 15324660, 17145710]; HSPA1B [PMID 15324660]; TNFAIP3 (Y2H) [PMID 20936779]; SH3BP5L (Y2H) [PMID 15324660, 17145710]; PUF60 [PMID 15324660]; KIF1C (IP) [PMID 16189514]; HNRNPD (Y2H) [PMID 17145710]; CLASP1 (Y2H) [PMID 15324660, 17145710, 17353931]; THRAP3 (Y2H) [PMID 15324660, 17145710]; TAOK1 (Y2H) [PMID 17145710]; EPB41L2 (Y2H) [PMID 17145710]; EIF4A3 [PMID 15324660]; MDM4 (IP) [PMID 16511560]; ERC1 (Y2H) [PMID 15324660, 17145710, 17353931]
Interacts with: ARHGEF7 (Y2H) [PMID 15324660, 17145710]; SHTN1 (Y2H) [PMID 17145710]; KRT18 (IP) [PMID 16189514]; OSBPL3 (Y2H) [PMID 15324660, 17145710, 17353931]; CPAP (Y2H) [PMID 20936779]; DDX39B [PMID 15324660]; MYH10 (Y2H) [PMID 20936779]; NELFE (Y2H) [PMID 17145710]; USP8 (Y2H) [PMID 15324660, 17145710]; SRSF4 (Y2H) [PMID 17145710]; CLK1 [PMID 15324660]; MAGOHB [PMID 15324660]; SRGAP2 (Y2H) [PMID 15324660, 17145710]; RASSF8 (Y2H) [PMID 15324660, 17145710]; PAK1 (Y2H) [PMID 20936779]; NCKIPSD (Y2H) [PMID 17145710]; CAMSAP2 (Y2H) [PMID 17145710]; ARHGEF16 (Y2H) [PMID 17145710]; PTPN3 (Y2H) [PMID 17145710]; SYNPO (Y2H) [PMID 20936779]; LUC7L3 [PMID 15324660]; CEP95 (Y2H) [PMID 20936779]; TUBA1A [PMID 15324660]; KMT5B (Y2H) [PMID 17145710]; MICALL1 [PMID 15324660]
Interacts with: CFL1 [PMID 15598710]; SON (Y2H) [PMID 15324660, 17145710, 17353931]; COPS5 (Y2H) [PMID 20936779]; KIF5B (Y2H) [PMID 15324660, 17145710, 17353931]; ABL1 (Y2H) [PMID 17145710]; RASAL2 (Y2H) [PMID 15324660, 17145710]; KLC2 (Y2H) [PMID 15324660, 17145710, 17353931]; SNRNP200 (Y2H) [PMID 15324660, 17145710, 17353931]; MAP3K3 (Y2H) [PMID 14743216, 17145710]; SAP18 (Y2H) [PMID 17145710]; GSK3A (Y2H) [PMID 15324660, 17145710]; PPP1R3D (Y2H) [PMID 17145710]; CRTC2 (IP) [PMID 15324660, 17353931]; RIPOR2 (Y2H) [PMID 20936779]; TMEM102 (Y2H) [PMID 15324660, 17145710]; KRT38 (Y2H) [PMID 17145710]; DDX27 (Y2H) [PMID 20936779]; EEF1G [PMID 15324660]; RABEP1 (Y2H) [PMID 15324660, 17145710, 17353931]; ZFP36 (IP) [PMID 16189514]; YWHAE (Y2H) [PMID 20936779]; PRPF38B (Y2H) [PMID 17145710]; NOLC1 (Y2H) [PMID 15324660, 17145710]; NCKAP1 (Y2H) [PMID 17145710]; KRT37 (Y2H) [PMID 17145710]
Interacts with: HNRNPCL1 (Y2H) [PMID 17145710]; KIF23 (Y2H) [PMID 15324660, 17145710, 17353931]; PRPF40A [PMID 15324660]; RNPS1 [PMID 15324660]; MYCBP2 (Y2H) [PMID 15324660, 17145710]; STK4 (Y2H) [PMID 17145710]; ZNF638 (Y2H) [PMID 17145710]; SRSF1 (Y2H) [PMID 17145710]; RABGEF1 (IP) [PMID 15324660, 17353931]; MPRIP (IP) [PMID 15324660, 17353931]; EDC3 (Y2H) [PMID 15324660, 17145710, 17353931]; SF3B1 (Y2H) [PMID 17145710]; FRMD6 (Y2H) [PMID 15324660, 17145710]; NCBP1 (Y2H) [PMID 17145710]; CSE1L [PMID 15324660]; WWTR1 (Y2H) [PMID 20936779]; KRT85 (Y2H) [PMID 17145710, 17353931]; MARK1 (Y2H) [PMID 17145710]; LSR (Y2H) [PMID 15324660, 17145710]; LBR (Y2H) [PMID 15324660, 17145710, 17353931]; KIF1B (Y2H) [PMID 15324660, 17145710]; SRSF10 (Y2H) [PMID 15324660, 17145710]; IRS2 (Y2H) [PMID 15324660, 17145710, 17353931]; GBF1 (Y2H) [PMID 15324660, 17145710, 17353931]; MAGOH (Y2H) [PMID 17145710]